Pathway figure: KEGG pathway on glycolysis of the gut microbiota of A
Paper: Sucrose supplementation influences gut microbial diversity and functional shifts in Apis cerana indica. Deeptismita Nayak, et al. Front Microbiol. 2026 Jan 22;16(NA). PMC12908922, F3

Caption: KEGG pathway on glycolysis of the gut microbiota of A. cerena indica. (A) Feeding (blue); (B) non-feeding (orange)
